Enzyme: PTPN6
Organism: Homo sapiens
Modification: phosphorylation
Protein name: Tyrosine-protein phosphatase non-receptor type 6

Substrates and sites (the sources may list a subunit or partner of the modifying enzyme):
- ACTG1: Tyr218 [SIGNOR; PMID 12646642]
- CASP8: Tyr380 [SIGNOR; PMID 18086677]; Tyr448 [SIGNOR; PMID 18086677]
- CSF2RB: Tyr628 [Reactome, SIGNOR; PMID 11812650, 9162089]
- EGFR: Tyr1197 [SIGNOR; PMID 9733788]
- INSR: Tyr999 [SIGNOR; PMID 10734133]; Tyr1185 [SIGNOR; PMID 10734133]; Tyr1189 [SIGNOR; PMID 10734133]; Tyr1190 [SIGNOR; PMID 10734133]
- KDR: Tyr996 [SIGNOR; PMID 18840653]; Tyr1059 [NCI-PID, SIGNOR; PMID 16337972, 18377662]; Tyr1175 [NCI-PID, SIGNOR; PMID 16337972, 18377662]
- LCK: Tyr394 [NCI-PID, SIGNOR; PMID 11294838, 8790380]
- LYN: Tyr397 [SIGNOR; PMID 15537644]
- NFAT5: Tyr143 [SIGNOR; PMID 20351292]
- NTRK1: Tyr680 [SIGNOR; PMID 14662744]; Tyr681 [SIGNOR; PMID 14662744]
- PTK2B: Tyr402 [SIGNOR; PMID 10521452]
- ROS1: Tyr2274 [SIGNOR; PMID 11266449]
- SRC: Tyr530 [SIGNOR; PMID 17974954, 9261115]